Reaction: Reduced glutathione + Kethoxal <-> 3-Ethoxy-2-hydroxybutanoylglutathione (SABIO-RK)

Rattus norvegicus: lactoylglutathione lyase (EC 4.4.1.5), Glo1 (Q6P7Q4). Source: Purification and kinetic study of glyoxalase-I from rat liver, erythrocytes, brain and kidney (PMID 953039).
  Reduced glutathione + Kethoxal => 3-Ethoxy-2-hydroxybutanoylglutathione; tissue erythrocyte; rate law Michaelis-Menten; pH 7, 25 °C; concentration(Reduced glutathione) 0.003 M, Vmax 0.06038 mol s^-1 g^-1, concentration(Kethoxal) 0 to 0.003 M, Km(Kethoxal) 0.0002 M
  Reduced glutathione + Kethoxal => 3-Ethoxy-2-hydroxybutanoylglutathione; tissue liver; rate law Michaelis-Menten; concentration(Kethoxal) 0 to 0.003 M, Km(Kethoxal) 0.0002 M, concentration(Reduced glutathione) 0.003 M, Vmax 0.02458 mol s^-1 g^-1